MerR family transcriptional regulator, activator of the csg genes
KEGG ortholog K21089
Symbol: mlrA

[Pathways]
Biofilm formation - Escherichia coli (map02026)

[Functional classification]
KEGG Orthology (KO) > Brite Hierarchies > Protein families: genetic information processing > Transcription factors
Transcription factors > Prokaryotic type > Helix-turn-helix > MerR family

[Genes in model organisms]
Escherichia coli K-12 MG1655: mlrA

[Cross-references]
COG: COG0789

[References]
Chen CY et al. Phenotypic and genotypic characterization of biofilm forming capabilities in non-O157 Shiga toxin-producing Escherichia coli strains. PLoS One 8:e84863 (2013) doi:10.1371/journal.pone.0084863
